Regulon: LexA regulon
Species: Bacillus subtilis 168
Database: DBTBS 4.1
Description: Negative regulator of DNA damage-inducible genes; SOS-like or SOS regulon; analogue of E. coli LexA
Regulator gene: transcriptional repressor of the SOS regulon
Factor type: UmuD/LexA
Consensus sequence: CGAACATATGTTCG
Positions: relative to the transcription start

Repressed targets (6):
- aprX, alkaline serine protease: SigA promoter, site TAATACGAACAAACGTTCTTTTTC at -157:-134, Au N, et al. (2005): GS AR DB; dinB dinB None Negative 608801..608824 None ACATAAGAACTCATGTTCGTGTAT Cheo DL, et al. (1991): DB RG; Lovett CM Jr, et al (1993): GS; Miller MC, et al. (1996): GS; Winterling KW, et al. (1998): GS; Au N, et al. (2005): GS AR DB; Groban ES, et al. (2005): GS; tagC tagC None Negative 3683335..3683358 None AAAACAGAACAAGTGTTCTTTTTT Raymond-Denise A & Guillen N (1991): DB RG; Cheo DL, et al. (1991): DB RG DP; Lovett CM Jr, et al (1993): GS FT; Miller MC, et al. (1996): GS FT; Winterling KW, et al. (1998): GS; Au N, et al. (2005): GS AR DB; Groban ES, et al. (2005): GS; tagC tagC None Negative 3683365..3683388 None AATACCGAACGTATGTTTGCTTTA Raymond-Denise A & Guillen N (1991): DB RG; Cheo DL, et al. (1991): DB RG DP; Lovett CM Jr, et al (1993): GS FT; Miller MC, et al. (1996): GS FT; Winterling KW, et al. (1998): GS; Au N, et al. (2005): GS AR DB; Groban ES, et al. (2005): GS; dnaE dnaE None Negative 2994673..2994696 None AAAAAAGAACATTTGTTTCTTTTG Le Chatelier E, et al. (2003): DB RG, Western blot; Au N, et al. (2005): GS; hbs hbs None Negative 2386083..2386106 None AAAAAGGAATATTCGTTCGGTAAA Au N, et al. (2005): GS
- lexA, transcriptional repressor of the SOS regulon: site TTTTTCGAACCTATGTTTGTACTG at -44:-21, Raymond-Denise A & Guillen N (1991): DB RG; Haijema BJ, et al. (1996): DB RG DP GS; Winterling KW, et al. (1998): GS FT; Au N, et al. (2005): GS AR DB; site ATATACGAACAAACGTTTCTGTCA at -72:-49, Raymond-Denise A & Guillen N (1991): DB RG; Haijema BJ, et al. (1996): DB RG DP GS; Winterling KW, et al. (1998): GS FT; Au N, et al. (2005): GS AR DB; site CAACAGGAATGTTTGTTCGCATTT at -109:-86, Raymond-Denise A & Guillen N (1991): DB RG; Haijema BJ, et al. (1996): DB RG DP GS; Winterling KW, et al. (1998): GS FT; Au N, et al. (2005): GS AR DB; parEC parE None Negative 1933253..1933276 None ATAAACAAACATACGTTCTCATAG Au N, et al. (2005): GS AR DB; pcrBA-ligA-yerH pcrA None Negative 719330..719353 None ATGATAGAACGTATGTTTTGTATA Au N, et al. (2005): GS AR DB
- recA, multifunctional SOS repair factor: SigA promoter, site AAATCCGAATATGCGTTCGCTTTT at -60:-37, Raymond-Denise A & Guillen N (1992): DB RG; Lovett CM Jr, et al (1993): GS, promoter mutations; Haijema BJ, et al. (1996): DB GS DP, Western blot; Miller MC, et al. (1996): GS, in-vitro transcription; Winterling KW, et al. (1997): GS RG, promoter mutations; Winterling KW, et al. (1998): GS FT RG, promoter mutation; Hamoen LW, et al. (2001): GS; Au N, et al. (2005): GS AR DB; Groban ES, et al. (2005): GS, promoter mutations; ruvAB ruvA None Negative 2836830..2836853 None AGAAGCGAACATATGTTAACTTTT Au N, et al. (2005): GS AR DB
- sda, check point factor coupling initiation of sporulation and replication initiation: SigA promoter, site ATAACAGAACGATTGTTCTTATAT at -47:-24, Au N, et al. (2005): GS; uvrBA uvrB None Negative 3615004..3615027 None ACCACCGAACTTTAGTTCGTATTT Cheo DL, et al. (1991): DB RG DP; Lovett CM Jr, et al (1993): GS; Winterling KW, et al. (1998): GS; Au N, et al. (2005): GS AR DB; Groban ES, et al. (2005): GS; uvrC uvrC None Negative 2912928..2912951 None AGAGAAAAACAAACGTTCGTGTTA Au N, et al. (2005): GS AR DB; vpr vpr None Negative 3907649..3907672 None GTATACGAACGTATATTCCTAACT Au N, et al. (2005): GS; xkdA xkdA None Negative 1321177..1321200 None AAAACAGAACAAACGTTCGAAAGG Au N, et al. (2005): GS AR DB
Operon ybaK-cwlD
  - ybaK, hypothetical protein: SigG promoter, site ATTACAGAACATTTGTTCCTCACC at -124:-101, Au N, et al. (2005): GS AR DB; ydgGH ydgG None Negative 608801..608824 None ATACACGAACATGAGTTCTTATGT Au N, et al. (2005): GS; ydiOP ydiO None Negative 655154..655177 None GATAAAGAACATTCGTTCTTGTAT Au N, et al. (2005): GS AR DB; yhaONM yhaO None Negative 1064778..1064801 None TTGACAGAACGTGCATTCGCAAGA Au N, et al. (2005): GS AR DB; yhaZ yhaZ None Negative 1056250..1056273 None GATCCAGAACGTACATTCCCATAC Au N, et al. (2005): GS AR DB; yhjD yhjD None Negative 1121414..1121437 None CAAATAGAACAAACGTTCCCTTAG Au N, et al. (2005): GS AR DB; yhjE-sipV yhjE None Negative 1121414..1121437 None CTAAGGGAACGTTTGTTCTATTTG Au N, et al. (2005): GS; ykvR ykvR None Negative 1447123..1447145 None TTAACGAACGTATGTTTGTAAAG Au N, et al. (2005): GS; yneAB-ynzC yneA None Negative 1918310..1918333 None CAGTACAAACATAGGTTCGAAAAA Kawai Y, et al. (2003): NB; Au N, et al. (2005): GS AR DB; yneAB-ynzC yneA None Negative 1918339..1918362 None TGACAGAAACGTTTGTTCGTATAT Kawai Y, et al. (2003): NB; Au N, et al. (2005): GS AR DB; yneAB-ynzC yneA None Negative 1918376..1918399 None AAATGCGAACAAACATTCCTGTTG Kawai Y, et al. (2003): NB; Au N, et al. (2005): GS AR DB; yolC yolC None Negative 2272011..2272034 None TTAACAGAACAAACGTTCTTCATT Au N, et al. (2005): GS; yolC yolC None Negative 2272041..2272064 None AAACCAGAACAAAAGTTCGATGTA Au N, et al. (2005): GS; yolD-uvrX yolD None Negative 2272041..2272064 None TACATCGAACTTTTGTTCTGGTTT Au N, et al. (2005): GS; yolD-uvrX yolD None Negative 2272011..2272034 None AATGAAGAACGTTTGTTCTGTTAA Au N, et al. (2005): GS; yorBC yorB None Negative 2188172..2188195 None TAACGAGAACACTTGTTCCCTTTA Au N, et al. (2005): GS; yozLK-yobH yozL None Negative 2064927..2064950 None TACATCGAACTTTTGTTCTGATCT Au N, et al. (2005): GS; yozLK-yobH yozL None Negative 2064897..2064920 None AATAAGGAACGTTTGTTCTGTTGA Au N, et al. (2005): GS; yozM yozM None Negative 2064897..2064920 None TCAACAGAACAAACGTTCCTTATT Au N, et al. (2005): GS; yozM yozM None Negative 2064927..2064950 None AGATCAGAACAAAAGTTCGATGTA Au N, et al. (2005): GS; ypuD ypuD None Negative 2432233..2432256 None AAAACAGAACATAAATTCGTATAT Au N, et al. (2005): GS; yqhB yqhB None Negative 2561450..2561473 None TCCTCCAAACTTTTGTTCTTTATT Au N, et al. (2005): GS; yqjWX yqjW None Negative 2465838..2465861 None TAAAACGAACATACTTTCGCATAT Au N, et al. (2005): GS AR DB; yqjWX yqjW None Negative 2465810..2465833 None AAAAGCGAACATAAGTTCTTTTTA Au N, et al. (2005): GS AR DB; yqxL yqxL SigB Negative 2561450..2561473 None AATAAAGAACAAAAGTTTGGAGGA Au N, et al. (2005): GS; yqzH yqzH None Negative 2465838..2465861 None ATATGCGAAAGTATGTTCGTTTTA Au N, et al. (2005): GS; yqzH yqzH None Negative 2465810..2465833 None TAAAAAGAACTTATGTTCGCTTTT Au N, et al. (2005): GS
  - cwlD, N-acetylmuramoyl-L-alanine amidase
